Organism: Bifidobacterium longum (strain DJO10A)

Sub-pathway: dUMP from dCTP
Step 1 of 1: dCTP deaminase, dUMP-forming, gene dcd (BLD_1478), UniProt B3DP64, EC 3.5.4.30
  dCTP + 2 H2O = dUMP + NH4(+) + diphosphate [RHEA:19205]
  Function: Bifunctional enzyme that catalyzes both the deamination of dCTP to dUTP and the hydrolysis of dUTP to dUMP without releasing the toxic dUTP intermediate.
  Evidence for the pathway: by sequence model

Sub-pathway: dUMP from dCTP (dUTP route)
Step 2 of 2: Deoxyuridine 5'-triphosphate nucleotidohydrolase, gene dut (BLD_0307), UniProt B3DRA9, EC 3.6.1.23
  dUTP + H2O = dUMP + diphosphate + H(+) [RHEA:10248]
  Cofactors: Mg(2+)
  Function: This enzyme is involved in nucleotide metabolism: it produces dUMP, the immediate precursor of thymidine nucleotides and it decreases the intracellular concentration of dUTP so that uracil cannot be incorporated into DNA.
  Evidence for the pathway: by sequence model

Pathway: dUMP biosynthesis (pyrimidine metabolism) in Bifidobacterium longum (strain DJO10A).
